Caption: Multi-target interactions in the replicon assay. Each panel presents a schematic of the sterol pathway showing the connection to replicon replication mediated by protein prenylation, along with response matrices for combinations representing different kinds of mechanistic interactions. Dose matrices, colored to show the activity at each dose point, are shown with green markers indicating the targets of each combination, and with shape symbols to indicate the type of interaction seen (either synergy or epistasis with an arrow indicating the direction of dominance from single agent to combination activity). (A) Combinations targeting the top of the sterol pathway produced epistatic responses, where the upstream agent's response predominates at high concentrations, irrespective of the pro- or antiviral activity of the single agents. (B) Targeting the lower end of the pathway led to inhibitory synergy in both the replicon and host viability assays, especially when both agents were downstream of OSC. (C) Inhibitors of the prenylation pathway interacted weakly (close to the SPE expectation) with probes targeting enzymes at the upper end of the sterol pathway, but had significant interactions further downstream. The strongest synergies were produced in combination with agents targeting enzymes downstream of OSC.
Paper: Chemical combinations elucidate pathway interactions and regulation relevant to Hepatitis C replication. Christopher M Owens, et al. Mol Syst Biol. 2010;6:375-375. PMC2913396, F4
Pathway figure: Multi-target interactions in the replicon assay
